MNXR163165: UDP N acetylglucosamine acyltransferase hydroxydecanoyl

Reaction: UDP 3 O 3 hydroxydecanoyl N acetylglucosamine + acyl carrier protein = UDP-N-acetyl-alpha-D-glucosamine + (R)-3-Hydroxydecanoyl-[acyl-carrier protein]
Not balanced or not checked.

The same reaction in each source database:
- BiGG UAGAAT2_1 (UDP N acetylglucosamine acyltransferase hydroxydecanoyl): Acyl carrier protein + UDP 3 O  3 hydroxydecanoyl  N acetylglucosamine = (R)-3-Hydroxydecanoyl-[acyl-carrier protein] + UDP-N-acetyl-D-glucosamine
